WHI P131
Homo sapiens, Comparative Toxicogenomics Database, MeSH C116180

WHI P131 results in increased expression of protein:
- CXCL14 (PMID 31734321)

Interactions in context:
- WHI P131 inhibits the reaction [Sodium Dodecyl Sulfate results in decreased expression of CXCL14 protein] (PMID 31734321)
- WHI P131 results in decreased phosphorylation of and results in decreased activity of JAK3 protein (PMID 16932349)
- WHI P131 inhibits the reaction [Sodium Dodecyl Sulfate results in increased phosphorylation of STAT6 protein] (PMID 31734321)
